Methanogenesis from CO(2) in Methanothermobacter thermautotrophicus (strain Winter) (Methanobacterium thermoautotrophicum)

Class: One-carbon metabolism

Sub-pathway: 5,10-methylene-5,6,7,8-tetrahydromethanopterin from 5,10-methenyl-5,6,7,8-tetrahydromethanopterin (hydrogen route)
Step 1 of 1: 5,10-methenyltetrahydromethanopterin hydrogenase, gene hmd, UniProt P81221, EC 1.12.98.2
  5,10-methenyl-5,6,7,8-tetrahydromethanopterin + H2 = 5,10-methylenetetrahydromethanopterin + H(+) [RHEA:20017]
